Organism: Marinomonas sp. (strain MWYL1)

Sub-pathway: CoA from (R)-pantothenate
Step 1 of 5: Type III pantothenate kinase, gene coaX (Mmwyl1_4291), UniProt A6W3A7, EC 2.7.1.33
  (R)-pantothenate + ATP = (R)-4'-phosphopantothenate + ADP + H(+) [RHEA:16373]
  Cofactors: NH4(+), K(+)
  Location: Cytoplasm
  Function: Catalyzes the phosphorylation of pantothenate (Pan), the first step in CoA biosynthesis.
  Evidence for the pathway: by sequence model

Pathway: coenzyme A biosynthesis (cofactor biosynthesis) in Marinomonas sp. (strain MWYL1).
